EC 1.13.12.21: tetracenomycin-F1 monooxygenase

Class: Oxidoreductases (EC 1.-.-.-) > Acting on single donors with incorporation of molecular oxygen (oxygenases). The oxygen incorporated need not be derived from O2 (EC 1.13.-.-) > With incorporation of one atom of oxygen (internal monooxygenases or internal mixed function oxidases) (EC 1.13.12.-)
Reaction catalysed:
- tetracenomycin F1 + O2 = tetracenomycin D3 + H2O + H(+)
Rhea reactions: tetracenomycin F1 + O2 = tetracenomycin D3 + H2O + H(+) (RHEA:37447)
Comments:
- The enzyme is involved in biosynthesis of the anthracycline antibiotic tetracenomycin C by the bacterium Streptomyces glaucescens.
Pathways recorded on its proteins:
- Antibiotic biosynthesis; tetracenomycin C biosynthesis (1)

Swiss-Prot proteins (1 in 1 organisms):
- Streptomyces glaucescens: tcmH (P39889)
